Pathway: lipopolysaccharide biosynthesis
Organism: Anaeromyxobacter sp. (strain K)

Class: Bacterial outer membrane biogenesis

Member: 3-deoxy-manno-octulosonate cytidylyltransferase, gene kdsB (AnaeK_4306), UniProt B4UIT7, EC 2.7.7.38
  3-deoxy-alpha-D-manno-oct-2-ulosonate + CTP = CMP-3-deoxy-beta-D-manno-octulosonate + diphosphate [RHEA:23448]
  Location: Cytoplasm
  Function: Activates KDO (a required 8-carbon sugar) for incorporation into bacterial lipopolysaccharide in Gram-negative bacteria.
  Evidence for the pathway: by sequence model
